Reaction: Premithramycin A3 [side 1] + H(+) [side 2] + ADP [side 2] + phosphate [side 2] = Premithramycin A3 [side 2] + ATP [side 2] + H2O [side 2]
Mass and charge balanced. Transport between compartments.

The same reaction in each source database:
- ModelSEED: H2O [inside] + ATP [inside] + Premithramycin A3 [inside] = ADP [inside] + Phosphate [inside] + H+ [inside] + Premithramycin A3 [outside]

Names: xenobiotic-transporting ATPase; 3.6.3.44-RXN.ce.metaexp.CPD-14348_CPD-14348; ATP phosphohydrolase (steroid-exporting); ATP phosphohydrolase (xenobiotic-exporting); MDR protein; P-glycoprotein; PDR protein; multidrug-resistance protein; pleiotropic-drug-resistance protein; steroid-transporting ATPase
EC numbers: 3.6.3.44 (Transferred entry: 7.6.2.2)
Source identifiers: ModelSEED rxn18837
MetaNetX MNXR175139
